S-(Indolylmethylthiohydroximoyl)-L-cysteine + H2O <=> Indolylmethylthiohydroximate + Pyruvate + Ammonia
KEGG reaction R08170

[Equation]
S-(Indolylmethylthiohydroximoyl)-L-cysteine + H2O <=> Indolylmethylthiohydroximate + Pyruvate + Ammonia

[Compounds]
  H2O (C00001, H2O)
  Ammonia (C00014, NH3)
  Pyruvate (C00022, C3H4O3)
  Indolylmethylthiohydroximate (C16516, C10H10N2OS)
  S-(Indolylmethylthiohydroximoyl)-L-cysteine (C16518, C13H15N3O3S)

[Substrate-product pairs]
  Pyruvate / S-(Indolylmethylthiohydroximoyl)-L-cysteine (RC00488)
  Indolylmethylthiohydroximate / S-(Indolylmethylthiohydroximoyl)-L-cysteine (RC02265)

[Pathways]
  Tryptophan metabolism (map00380)
  Glucosinolate biosynthesis (map00966)
  Metabolic pathways (map01100)
  Biosynthesis of secondary metabolites (map01110)
  2-Oxocarboxylic acid metabolism (map01210)

[Modules]
  Glucosinolate biosynthesis, tryptophan => glucobrassicin (M00370)

[Enzymes]
  (EC 4.4.1.-)

[Orthologs]
  S-alkyl-thiohydroximate lyase SUR1 (SUR1, RTY, K11819): Arabidopsis SUR1
